ATP-dependent DNA helicase recG (recG, PA5345)

Organism: Pseudomonas aeruginosa PAO1
Location: Cytoplasmic
General function: Replication, recombination and repair
Specific function: Critical role in recombination and DNA repair. Help process Holliday junction intermediates to mature products by catalyzing branch migration. Has a DNA unwinding activity characteristic of a DNA helicase with a 3' to 5' polarity. recG unwind branched duplex DNA (Y-DNA). Has a role in constitutive stable DNA replication (csdR) and R-loop formation

Metabolites
Adenosine triphosphate; ADP; Inorganic phosphate; Water

Gene Ontology
Function: adenyl nucleotide binding; adenyl ribonucleotide binding; ATP binding; ATP-dependent DNA helicase activity; ATP-dependent helicase activity; ATPase activity; ATPase activity, coupled; binding; catalytic activity; DNA helicase activity; helicase activity; hydrolase activity; hydrolase activity, acting on acid anhydrides; hydrolase activity, acting on acid anhydrides, in phosphorus-containing anhydrides; nucleic acid binding; nucleoside binding; nucleoside-triphosphatase activity; purine nucleoside binding; pyrophosphatase activity
Process: cellular macromolecule metabolic process; DNA metabolic process; DNA recombination; DNA repair; macromolecule metabolic process; metabolic process